Organism: Pseudomonas aeruginosa PAO1
Location: Cytoplasmic
General function: regulation of transcription, DNA-templated
Specific function: sequence-specific DNA binding, DNA binding, sequence-specific DNA binding transcription factor activity

## Gene Ontology
Function: sequence-specific DNA binding; DNA binding; sequence-specific DNA binding transcription factor activity
Process: regulation of transcription, DNA-templated

Protein: probable transcriptional regulator (PA3215)